Signaling pathway downstream of SOCE involved in turning off SOCE in endothelial cells
Store-operated Ca2+ Entry (SOCE) Induced by Protease-activated Receptor-1 Mediates STIM1 Protein Phosphorylation to Inhibit SOCE in Endothelial Cells through AMP-activated Protein Kinase and p38β Mitogen-activated Protein Kinase. Premanand C. Sundivakkam, et al. J Biol Chem. 2013 Jun 7;288(23):17030-17041. PMC3675634, F7

Signaling pathway downstream of SOCE involved in turning off SOCE in endothelial cells. PAR-1-induced ER store Ca2+ depletion via phospholipase C (PLC)-inositol 1,4,5-triphosphate (IP3) activates SOCE. SOCE signal activates CaMKKβ-AMPKα1-p38β MAPK signal axis, which in turn phosphorylates STIM1 to terminate SOCE in endothelial cells. DAG, diacylglycerol.
